Mazumdar2008 - Genome-scale metabolic network of Porphyromonas gingivalis (iVM679) (BioModels MODEL1507180038): Exchange and demand reactions
Organism: Porphyromonas gingivalis
79 reactions.

Boundary reactions, cytoplasm, both ways: hmfurn; ahcys; amob.
Boundary reactions, extracellular, both ways: aa; ac; acac; acald; ad; ade; adn; akg; ala-D; ala-L; arg-L; asn-L; asp-L; but; cit; co2; cys-L; cytd; dad-2; dcyt; duri; etoh; fe2; fe3; for; fum; gal; glc-D; gln-L; glu-L; gly; gsn; gua; h; h2; h2co3; h2o; his-L; hxan; ile-L; lac-L; leu-L; lys-L; mal-L; met-L; na1; nh4; ni2; nmn; no; no2; no3; o2; orn; orot; phe-L; pheme; pi; ppa; pime; pro-L; pyr; ser-D; ser-L; so4; succ; thm; thr-L; thymd; trp-L; tyr-L; ura; urea; uri; val-L; xan.